Organism: Mus musculus

Receptors in cell-cell communication lists:
Trhr (Thyrotropin-releasing hormone receptor): listed by Baccin 2020, Cain 2020, CellChatDB v2, CellTalkDB, ConnectomeDB2025, LIANA mouse consensus, NeuronChatDB, NicheNet v1, OmniPath ligrecextra, Skelly 2018, Yuzwa 2016; [this ligand] signalling; secreted signaling; KEGG: mmu04080; Neuropeptide; inferred from the human pair; stimulation; secreted ligand; curators' verdict: not expressed; PMID 2175902, 15117874, 9794253, 27515033
Trhr2: listed by CellChatDB v2, NeuronChatDB; [this ligand] signalling; secreted signaling; KEGG: mmu04080; Neuropeptide
Adra1a (Alpha-1A adrenergic receptor): listed by NicheNet v1; predicted
Adra1b (Alpha-1B adrenergic receptor): listed by NicheNet v1; predicted
Adra1d (Alpha-1D adrenergic receptor): listed by NicheNet v1; predicted
Agtr1a (Type-1 angiotensin II receptor A): listed by NicheNet v1; predicted
Avpr1a (Vasopressin V1a receptor): listed by NicheNet v1; predicted
Avpr1b (Vasopressin V1b receptor): listed by NicheNet v1; predicted
Bdkrb1 (B1 bradykinin receptor): listed by NicheNet v1; predicted
Bdkrb2 (B2 bradykinin receptor): listed by NicheNet v1; predicted
Casr (Extracellular calcium-sensing receptor): listed by NicheNet v1; predicted
Cckar (Cholecystokinin receptor type A): listed by NicheNet v1; predicted
Cckbr (Gastrin/cholecystokinin type B receptor): listed by NicheNet v1; predicted
Chrm1 (Muscarinic acetylcholine receptor M1): listed by NicheNet v1; predicted
Chrm3 (Muscarinic acetylcholine receptor M3): listed by NicheNet v1; predicted
Chrm5 (Muscarinic acetylcholine receptor M5): listed by NicheNet v1; predicted
Cysltr1 (Cysteinyl leukotriene receptor 1): listed by NicheNet v1; predicted
Cysltr2 (Cysteinyl leukotriene receptor 2): listed by NicheNet v1; predicted
Ednra (Endothelin-1 receptor): listed by NicheNet v1; predicted
Ednrb (Endothelin receptor type B): listed by NicheNet v1; predicted
F2r (Proteinase-activated receptor 1): listed by NicheNet v1; predicted
F2rl1 (Proteinase-activated receptor 2): listed by NicheNet v1; predicted
F2rl2 (Proteinase-activated receptor 3): listed by NicheNet v1; predicted
F2rl3 (Proteinase-activated receptor 4): listed by NicheNet v1; predicted
Ffar1 (Free fatty acid receptor 1): listed by NicheNet v1; predicted
Ffar2 (Free fatty acid receptor 2): listed by NicheNet v1; predicted
Ffar3 (Free fatty acid receptor 3): listed by NicheNet v1; predicted
Fpr2 (Formyl peptide receptor 2): listed by NicheNet v1; predicted
Gcgr (Glucagon receptor): listed by NicheNet v1; predicted
Ghsr (Growth hormone secretagogue receptor type 1): listed by NicheNet v1; predicted
Gnrhr (Gonadotropin-releasing hormone receptor): listed by NicheNet v1; predicted
Gpr132 (Probable G protein-coupled receptor 132): listed by NicheNet v1; predicted
Gpr17 (Uracil nucleotide/cysteinyl leukotriene receptor): listed by NicheNet v1; predicted
Gpr4 (G protein-coupled receptor 4): listed by NicheNet v1; predicted
Gpr65 (G protein-coupled receptor 65): listed by NicheNet v1; predicted
Gpr68 (G protein-coupled receptor 68): listed by NicheNet v1; predicted
Gprc6a (G protein-coupled receptor family C group 6 member A): listed by NicheNet v1; predicted
Grm1 (Metabotropic glutamate receptor 1): listed by NicheNet v1; predicted
Grm5 (Metabotropic glutamate receptor 5): listed by NicheNet v1; predicted
Grpr (Gastrin-releasing peptide receptor): listed by NicheNet v1; predicted
Hcrtr1 (Orexin/Hypocretin receptor type 1): listed by NicheNet v1; predicted
Hcrtr2 (Orexin receptor type 2): listed by NicheNet v1; predicted
Hrh1 (Histamine H1 receptor): listed by NicheNet v1; predicted
Htr2a (5-hydroxytryptamine receptor 2A): listed by NicheNet v1; predicted
Htr2b (5-hydroxytryptamine receptor 2B): listed by NicheNet v1; predicted
Htr2c (5-hydroxytryptamine receptor 2C): listed by NicheNet v1; predicted
Kiss1r (KiSS-1 receptor): listed by NicheNet v1; predicted
Lpar1 (Lysophosphatidic acid receptor 1): listed by NicheNet v1; predicted
Lpar2 (Lysophosphatidic acid receptor 2): listed by NicheNet v1; predicted
Lpar3 (Lysophosphatidic acid receptor 3): listed by NicheNet v1; predicted
Lpar4 (Lysophosphatidic acid receptor 4): listed by NicheNet v1; predicted
Lpar5 (Lysophosphatidic acid receptor 5): listed by NicheNet v1; predicted
Lpar6 (Lysophosphatidic acid receptor 6): listed by NicheNet v1; predicted
Ltb4r1: listed by NicheNet v1; predicted
Ltb4r2 (Leukotriene B4 receptor 2): listed by NicheNet v1; predicted
Mchr1 (Melanin-concentrating hormone receptor 1): listed by NicheNet v1; predicted
Nmbr (Neuromedin-B receptor): listed by NicheNet v1; predicted
Nmur1 (Neuromedin-U receptor 1): listed by NicheNet v1; predicted
Nmur2 (Neuromedin-U receptor 2): listed by NicheNet v1; predicted
Npffr1: listed by NicheNet v1; predicted
Npffr2 (Neuropeptide FF receptor 2): listed by NicheNet v1; predicted
Npsr1 (Neuropeptide S receptor): listed by NicheNet v1; predicted
Ntsr1 (Neurotensin receptor type 1): listed by NicheNet v1; predicted
Ntsr2 (Neurotensin receptor type 2): listed by NicheNet v1; predicted
Opn4 (Melanopsin): listed by NicheNet v1; predicted
Oxtr (Oxytocin receptor): listed by NicheNet v1; predicted
P2ry1 (P2Y purinoceptor 1): listed by NicheNet v1; predicted
P2ry10 (Putative P2Y purinoceptor 10): listed by NicheNet v1; predicted
P2ry2 (P2Y purinoceptor 2): listed by NicheNet v1; predicted
P2ry6 (P2Y purinoceptor 6): listed by NicheNet v1; predicted
Prokr1 (Prokineticin receptor 1): listed by NicheNet v1; predicted
Prokr2 (Prokineticin receptor 2): listed by NicheNet v1; predicted
Ptafr (Platelet-activating factor receptor): listed by NicheNet v1; predicted
Ptger1 (Prostaglandin E2 receptor EP1 subtype): listed by NicheNet v1; predicted
Ptgfr (Prostaglandin F2-alpha receptor): listed by NicheNet v1; predicted
Qrfpr (Pyroglutamylated RF-amide peptide receptor): listed by NicheNet v1; predicted
Tacr1 (Substance-P receptor): listed by NicheNet v1; predicted
Tacr2 (Substance-K receptor): listed by NicheNet v1; predicted
Tacr3 (Neuromedin-K receptor): listed by NicheNet v1; predicted
Tbxa2r (Thromboxane A2 receptor): listed by NicheNet v1; predicted
Uts2r (Urotensin-2 receptor): listed by NicheNet v1; predicted
Xcr1 (Chemokine XC receptor 1): listed by NicheNet v1; predicted

Ligand: Trh
Protein name: Pro-thyrotropin-releasing hormone